Pathway: L-tryptophan biosynthesis
Organism: Pseudomonas putida (strain ATCC 47054 / DSM 6125 / CFBP 8728 / NCIMB 11950 / KT2440)

Class: Amino-acid biosynthesis

Sub-pathway: L-tryptophan from chorismate
Step 2 of 5: Anthranilate phosphoribosyltransferase, gene trpD (PP_0421), UniProt Q88QR7, EC 2.4.2.18
  N-(5-phospho-beta-D-ribosyl)anthranilate + diphosphate = 5-phospho-alpha-D-ribose 1-diphosphate + anthranilate [RHEA:11768]
  Cofactors: Mg(2+)
  Function: Catalyzes the transfer of the phosphoribosyl group of 5-phosphorylribose-1-pyrophosphate (PRPP) to anthranilate to yield N-(5'-phosphoribosyl)-anthranilate (PRA).
  Evidence for the pathway: by sequence model
Step 3 of 5: N-(5'-phosphoribosyl)anthranilate isomerase, gene trpF (PP_1995), UniProt Q88LE0, EC 5.3.1.24
  N-(5-phospho-beta-D-ribosyl)anthranilate = 1-(2-carboxyphenylamino)-1-deoxy-D-ribulose 5-phosphate [RHEA:21540]
  Evidence for the pathway: by sequence model
Step 4 of 5: Indole-3-glycerol phosphate synthase, gene trpC (PP_0422), UniProt Q88QR6, EC 4.1.1.48
  1-(2-carboxyphenylamino)-1-deoxy-D-ribulose 5-phosphate + H(+) = (1S,2R)-1-C-(indol-3-yl)glycerol 3-phosphate + CO2 + H2O [RHEA:23476]
  Evidence for the pathway: by sequence model
Step 5 of 5: Tryptophan synthase alpha chain, gene trpA (PP_0082), UniProt Q88RP7, EC 4.2.1.20
  (1S,2R)-1-C-(indol-3-yl)glycerol 3-phosphate + L-serine = D-glyceraldehyde 3-phosphate + L-tryptophan + H2O [RHEA:10532]
  Evidence for the pathway: by sequence model
Step 5 of 5: Tryptophan synthase beta chain, gene trpB (PP_0083), UniProt Q88RP6, EC 4.2.1.20
  (1S,2R)-1-C-(indol-3-yl)glycerol 3-phosphate + L-serine = D-glyceraldehyde 3-phosphate + L-tryptophan + H2O [RHEA:10532]
  Cofactors: pyridoxal 5'-phosphate
  Evidence for the pathway: by sequence model
